Pathway figure: Metabolic heterogeneity signature of primary treatment-naïve prostate cancer
Paper: Metabolic heterogeneity signature of primary treatment-naïve prostate cancer. Dong Lin, et al. Oncotarget. 2017 Apr 18;8(16):25928-25941. PMC5432227, F1

Caption: Products of choline metabolism are linked to cell proliferation and are used for prostate cancer diagnosis. The remaining pathways are involved in biosynthesis of macromolecules and bioenergetics. Numbers in brackets indicate the number of genes analyzed within a particular pathway. LDHA (Lactate Dehydrogenase A), a-KG (alpha ketoglutarate).
